D-ribose degradation in Staphylococcus aureus (strain Newman)

Class: Carbohydrate metabolism

Sub-pathway: D-ribose 5-phosphate from beta-D-ribopyranose
Step 1 of 2: D-ribose pyranase, gene rbsD (NWMN_0203), UniProt A6QDP3, EC 5.4.99.62
  beta-D-ribopyranose = beta-D-ribofuranose [RHEA:25432]
  Location: Cytoplasm
  Evidence for the pathway: by sequence model
